microRNA: hsa-miR-200a-5p
Species: Homo sapiens
Database: DIANA-TarBase

Experimentally supported targets (33):
- DYM (dymeclin)
- MERTK (MER proto-oncogene, tyrosine kinase)
- ANK3 (ankyrin 3)
- MBP (myelin basic protein)
- SPOPL (speckle type BTB/POZ protein like)
- DYRK1A (dual specificity tyrosine phosphorylation regulated kinase 1A)
- DMXL1 (Dmx like 1)
- SMAD5 (SMAD family member 5)
- LMAN1 (lectin, mannose binding 1)
- REEP5 (receptor accessory protein 5)
- TCIM (transcriptional and immune response regulator)
- ELF1 (E74 like ETS transcription factor 1)
- GIGYF1 (GRB10 interacting GYF protein 1)
- U2AF1 (U2 small nuclear RNA auxiliary factor 1)
- EID1 (EP300 interacting inhibitor of differentiation 1)
- NCOA3 (nuclear receptor coactivator 3)
- WASHC4 (WASH complex subunit 4)
- PARP1 (poly(ADP-ribose) polymerase 1)
- BIRC3 (baculoviral IAP repeat containing 3)
- MRPL1 (mitochondrial ribosomal protein L1)
- CASP3 (caspase 3)
- UCHL3 (ubiquitin C-terminal hydrolase L3)
- EIF4G1 (eukaryotic translation initiation factor 4 gamma 1)
- GNG12 (G protein subunit gamma 12)
- DNAJB11 (DnaJ heat shock protein family (Hsp40) member B11)
- CRLS1 (cardiolipin synthase 1)
- TARDBP (TAR DNA binding protein)
- ABCD3 (ATP binding cassette subfamily D member 3)
- PPP2R3A (protein phosphatase 2 regulatory subunit B''alpha)
- IQGAP1 (IQ motif containing GTPase activating protein 1)
- PITPNB (phosphatidylinositol transfer protein beta)
- IRF2BP2 (interferon regulatory factor 2 binding protein 2)
- LARP4 (La ribonucleoprotein 4)
